CECR7 (Homo sapiens): relations recorded in Comparative Toxicogenomics Database

CECR7 is affected by acrylamide [PMID 32763439]; aflatoxin B1 [PMID 27153756, 30157460]; benzo[a]pyrene [PMID 26238291]; bisphenol A [PMID 31601247]; fulvestrant [PMID 31601247]; malathion [PMID 37047231]; perfluorononanoic acid [PMID 32588087]; propanal [PMID 26079696]; sodium arsenite [PMID 29301061]; temozolomide [PMID 31758290]; valproic acid [PMID 29154799].